UQCRC1 (ubiquinol-cytochrome c reductase core protein I)
Signalling relations curated in SPIKE. Organism: Homo sapiens.

- Interacts with: SNRPF (Y2H) [PMID 17145710, 17353931]; TRIM63 (Y2H) [PMID 18157088]; DNAJA1 (Y2H) [PMID 17145710, 17353931]; SRPRB (Y2H) [PMID 17145710, 17353931]; RTN4 (IP) [PMID 16189514]; RUVBL2 (Y2H) [PMID 17145710, 17353931]; SMARCA2 (Y2H) [PMID 17145710]; UQCRC2 (Y2H) [PMID 17145710, 17353931]; CYCS (IP) [PMID 16713569]